Schematic diagram of the kynurenine pathway
Alterations in serum kynurenine pathway metabolites in individuals with high neocortical amyloid-β load: A pilot study. Pratishtha Chatterjee, et al. Sci Rep. 2018;8:8008. PMC5964182, F1

Schematic diagram of the kynurenine pathway. Tryptophan can be utilised for protein synthesis or serotonin and melatonin production. However, over 90% peripheral tryptophan has been reported to be metabolised via the kynurenine pathway (KP) in mammals. In the KP, tryptophan is metabolised into N-formyl-kynurenine followed by kynurenine (KYN) catalysed by enzymes indoleamine deoxygenase or tryptophan deoxygenase and formamidase. KYN is then converted to kynurenic acid (KYNA) by enzyme kynurenine aminotransferase. Alternatively, KYN is metabolised to anthranilic acid (AA) and 3-hydroxykynurenine (3-HK) by enzymes kynureninase and kynurenine-3-monooxygenase, respectively. AA and 3-HK further get metabolised to 3-hydroxyanthranilic acid (3-HAA), which in turn gets converted to aminocarboxymuconic semialdehyde (ACMA). ACMA spontaneously converts to neurotoxin, quinolinic acid, a substrate for the redox agent, NAD+. Alternatively, ACMA can be assisted by enzyme 2-amino-3-carboxymuconatesemialdehyde decarboxylase to generate picolinic acid. KP metabolites marked in bold, have been investigated in the current study.
